Compound: 9,10,18-Trihydroxystearate
KEGG compound C19621
Also called: 9,10,18-Trihydroxystearic acid; 9,10,18-Trihydroxyoctadecanoic acid

## Properties
  Formula: C18H36O5
  Exact mass: 332.2563
  Mol weight: 332.47

## Reactions
  9,10-Dihydroxystearate + NADPH + Oxygen + H+ <=> 9,10,18-Trihydroxystearate + NADP+ + H2O (R09461, EC 1.14.-.-)
  9,10-Epoxy-18-hydroxystearate + H2O <=> 9,10,18-Trihydroxystearate (R09464, EC 3.3.2.-)

## Pathways
  Cutin, suberine and wax biosynthesis (map00073)

## Classification
  Lipids > FA  Fatty acyls > FA02 Octadecanoids > FA0200 Other Octadecanoids

## Cross-references
  PubChem: 135626109
  LIPIDMAPS: LMFA02000147
  KNApSAcK: C00034431
